Conceptual model of circadian clock in Drosophila
“The Environment is Everything That Isn't Me”: Molecular Mechanisms and Evolutionary Dynamics of Insect Clocks in Variable Surroundings. Gustavo B. S. Rivas, et al. Front Physiol. 2015;6:400. PMC4709423, F1

Conceptual model of circadian clock in Drosophila. The model depicts multiple interlocked loops, which are centrally governed by the heterodimer CLK-CYC. For simplicity, we do not differ genes from regulatory sequences and proteins, in each case (e.g., PER) these are represented by their names and colored boxes. Arrows indicate positive/enhanced regulation, while blunted ends indicate negative/inhibitory regulation. Gray solid lines depict transcription regulation, while deep blue lines depict protein-protein interactions. Yellow lines show direction of light entrainment pathway, while brown lines depict temperature entrainment pathway. Dashed lines represent pathways that are plausible, but not fully described. While IR25a within the ChO is required for pacemaker synchronization, the roles of TRPA1 and PYX channels in temperature sensing remain to be elucidated. Temperature and light entrainment is also modulated by PLC encoded by norpA.

Text mining of the figure suggests these Drosophila melanogaster genes: TrpA1, pyx, Ir25a, Cam, tim, per, cyc, Clk, norpA, plo, vri, cry, Pdp1, cwo, Dark
Text mining of the figure suggests these Mus musculus genes: Trpa1, Tim, Pdp1
